Skn1 and Ipt1 negatively regulate autophagy
Organism: Saccharomyces cerevisiae S288C
Type: Gene Ontology causal activity model

Activities:
1. transferase activity, transferring phosphorus-containing groups, enabled by IPT1 [direct assay: PMID 9368028]
   part of: negative regulation of autophagy [PMID 20030721]
2. glucosidase activity, enabled by SKN1 [mutant phenotype: PMID 10601196]
   part of: negative regulation of autophagy [PMID 20030721]

Gene products: IPT1, SKN1